# MET+PLXNB1
Organism: Homo sapiens
Identifier: complex of O43157_P08581

Regulation collected from pathway and interaction resources:
- SEMA4D (Semaphorin-4D) acts on MET+PLXNB1 [ICELLNET; PMID 12198496]

Intercellular roles and location: adhesion, cell adhesion, cell surface, ecm, extracellular, plasma membrane, plasma membrane transmembrane, receptor, secreted, transmembrane